Organism: Mus musculus

Ligands in cell-cell communication lists:
1. 9-cis-Retinoic acid: listed by MEBOCOST; metabolite nuclear receptor; PMID 15824121
2. Calcidiol: listed by MEBOCOST; metabolite nuclear receptor; PMID 25201891, 33348854
3. Calcitriol: listed by MEBOCOST; metabolite nuclear receptor; PMID 29657326, 15077124, 20303786, 28008815, 9211344, 8574944, 9211349, 19667157, 16061850, 10079704, 17629157, 15225804, 21337382, 19371337, 21647319, 16048257, 29367669, 22276021, 29113124, 24597598, 27530414, 12899526, 9144338, 20798257, 12465754, 18290711, 33348854, 33354999, 26000306, 15861036, 12753260, 10633458, 16886687, 17489022, 19034868, 19705334, 25614680, 33211721, 22213328, 8147918, 24060611, 7552094, 20592360, 22720752
4. Calcitriol (made or released through Cyp27b1): listed by CellChatDB v2; Calcitriol signalling; non-protein signaling
5. Il12b (Interleukin-12 subunit beta): listed by NicheNet v1; predicted
6. Lithocholic acid: listed by MEBOCOST; metabolite nuclear receptor; PMID 32863311, 24343899, 20888898, 20006981, 29074825, 19244278, 18180267, 15489543, 19581390, 32213983, 14525957, 16724925, 15824121
7. Tgfb1 (Transforming growth factor beta-1 proprotein): listed by NicheNet v1; predicted
8. Vitamin D3: listed by MEBOCOST; metabolite nuclear receptor

Receptor: Vdr
Protein name: Vitamin D3 receptor